# HPV E6 to PTEN-PIP3-AKT signaling pathway
KEGG network element N00354, Homo sapiens
Type: Pathogen

[Definition]
E6 -| PTEN

[Steps]
1) E6 (Alphapapillomavirus protein E6) inhibits PTEN.

[Perturbants]
- K21807 (E6)  E6; HPV protein E6

[Genes]
- PTEN; phosphatase and tensin homolog (GeneID 5728)

[Network maps]
- Human papillomavirus (HPV) (nt06166)

[Pathways]
- Human papillomavirus infection (hsa05165)

[Diseases]
- Cervical cancer (H00030)

[References]
- Chen J. Signaling pathways in HPV-associated cancers and therapeutic implications. Rev Med Virol 25 Suppl 1:24-53 (2015) doi:10.1002/rmv.1823
- James CD and Roberts S. Viral Interactions with PDZ Domain-Containing Proteins-An Oncogenic Trait? Pathogens 5:8 (2016) doi:10.3390/pathogens5010008
